# deoxyribonuclease-1
KEGG ortholog K11994
Symbol: DNASE1
EC: 3.1.21.1

[Diseases]
Systemic lupus erythematosus (H00080)

[Functional classification]
KEGG Orthology (KO) > Not Included in Pathway or Brite > Unclassified: metabolism > Enzymes with EC numbers
Enzymes > 3. Hydrolases > 3.1  Acting on ester bonds > 3.1.21  Endodeoxyribonucleases producing 5'-phosphomonoesters > 3.1.21.1  deoxyribonuclease I

[Genes in model organisms]
Homo sapiens (human): DNASE1
Mus musculus (house mouse): Dnase1
Rattus norvegicus (rat): Dnase1
Danio rerio (zebrafish): dnase1

[Cross-references]
GO: 0004530

[References]
Shak S et al. Recombinant human DNase I reduces the viscosity of cystic fibrosis sputum. Proc Natl Acad Sci U S A 87:9188-92 (1990) PMID:2251263
Morgan AR et al. DNase1: No Association with Crohn's Disease in a New Zealand Population. ISRN Gastroenterol 2012:826323 (2012) doi:10.5402/2012/826323
